Proposed metabolic model of the ferulic acid reduction pathway coordinated with heterolactic fermentation in Weissella cibaria
Reduction of ferulic acid as an electron acceptor under anaerobic conditions by the heterofermentative lactic acid bacterium Weissella cibaria. Ryoji Mitsui, et al. Appl Environ Microbiol. 2026 Apr;92(4). PMC13101492, F8

Proposed metabolic model of the ferulic acid reduction pathway coordinated with heterolactic fermentation in Weissella cibaria. Compounds enclosed in boxes represent metabolic end products. The dashed area indicates the metabolic route induced by the addition of ferulic acid. Ferulic acid is proposed to function as an alternative electron sink, facilitating NAD+ regeneration through the FarB-dependent reduction pathway. This metabolic shift is proposed to divert the flux of acetyl-CoA from ethanol production toward acetic acid formation, potentially enhancing energy yields through increased ATP production
